Relations of Homo sapiens MAP3K8 in PhosphoSitePlus, through Pathway Commons

MAP3K8 controls phosphorylation of ABL1 [PMID 15696159, 16888623, 18794806, 19643477, 19804365, 23186163 and 1 more]; CDK1 [PMID 1532335, 1833185, 8441405, 10913154, 12663041, 14551212 and 64 more]; CHEK1 [PMID 10859164, 11390642, 11865061, 11896572, 12110582, 12588868 and 184 more]; CREB1 [PMID 7798217, 7876182, 8552098, 8887554, 9528766, 9687510 and 114 more]; EIF4EBP1 [PMID 10942774, 11410517, 11553333, 11691836, 11799119, 12271141 and 65 more]; EIF4G1 [PMID 10654941, 12138083, 16763566, 19804365, 19934253, 20068230 and 20 more]; EZR [PMID 10893267, 10970850, 11146558, 14504278, 14993232, 15197272 and 49 more]; H2BC3 [PMID 10617636, 19804365, 21646345]; IRF3 [PMID 19153595, 20166139, 20511230, 20815410, 21983960, 22424773 and 9 more]; MAP2K1 [PMID 7731726, 7935374, 8131746, 8394352, 8621729, 8631303 and 110 more]; MAP2K2 [PMID 10206983, 11971971, 12609978, 12775708, 15175348, 15466476 and 58 more]; MAP2K3 [PMID 8622669, 9003778, 9162092, 11971971, 12761204, 17438131 and 25 more]; MAP2K6 [PMID 8622669, 11460167, 11971971, 17548358, 19369195, 19804365 and 19 more]; MSN [PMID 9516463, 10480873, 11146558, 14504278, 15634677, 15676024 and 25 more]; NPM1 [PMID 12058066, 15190079, 16083285, 16912078, 17287340, 17535915 and 39 more]; PLK1 [PMID 10980711, 11854496, 12207013, 15611664, 15713655, 18477460 and 73 more]; RDX [PMID 11146558, 14504278, 15676024, 17447891, 19255442, 19395553 and 14 more]; RPS6KA1 [PMID 11583116, 11752053, 12134064, 12138104, 12522140, 12562765 and 72 more].
MAP3K8 has its phosphorylation controlled by AKT1 [PMID 12138205, 27251275, 38354227].